# References for The Flavin-containing MonoOxygenase 2 (FMO2) Family (TC 9.B.470)

Francois, A.A., C.R. Nishida, P.R. de Montellano, I.R. Phillips, and E.A. Shephard. (2009). Human flavin-containing monooxygenase 2.1 catalyzes oxygenation of the antitubercular drugs thiacetazone and ethionamide. Drug Metab Dispos 37: 178-186.
Henderson, M.C., S.K. Krueger, J.F. Stevens, and D.E. Williams. (2004). Human flavin-containing monooxygenase form 2 S-oxygenation: sulfenic acid formation from thioureas and oxidation of glutathione. Chem Res Toxicol 17: 633-640.
Xiao, C., C. Wang, J. Wang, X. Wu, C. Ke, J. Nan, H. Ding, Y. Xu, Y. Shi, J. Zhao, C. Ni, Q. Liu, J. Li, S. Sheng, H. Chen, J. Cai, T. Zhao, J. Chen, Q. Sun, B. Zhou, J. Wang, W. Zhu, and X. Hu. (2025). FMO2 Prevents Pathological Cardiac Hypertrophy by Maintaining the ER-Mitochondria Association Through Interaction With IP3R2-Grp75-VDAC1. Circulation 151: 1667-1685.